MNXR157201: Exchange of TyrCysGly

Reaction: Tyrosyl-Cysteinyl-Glycine (MNXM744962) [side 1] = Tyrosyl-Cysteinyl-Glycine (MNXM744962) [side 2]
Mass and charge balanced. Transport between compartments.

The same reaction in each source database:
- BiGG EX_tyrcysgly_e (Exchange of TyrCysGly): Tyrosyl-Cysteinyl-Glycine [model boundary] = Tyrosyl-Cysteinyl-Glycine [extracellular]
